Text mining of the figure suggests these Homo sapiens genes: CXCL3, CXCL10, CXCL9, CS, CXCL8, PPBP, CXCL2, CXCL6, PF4, CXCL12, CXCL11, CXCL1, CXCL14, CXCL13, IL1B, CXCL5

Caption: Crystalline Silica (CS) promotes lung tumor progression through LTB4-BLT1 pathway. Exposure of CS leads to production of LTB4 predominantly from mast cells and macrophages. In lung epithelial cells exposure of CS leads to production of CXC chemokines. The sterile inflammation initiated by the mast cell produced LTB4 is perpetuated by autocrine loop of neutrophil produced LTB4. CS-induced cell death/phagocytosis loop of macrophages also contributes to production of LTB4. Altogether, CS-induced LTB4, IL-1β and CXC chemokines result in increased inflammation and recruitment of tumor promoting N2 neutrophils leading to enhanced tumorigenesis.
Paper: The yin and yang of leukotriene B4 mediated inflammation in cancer. Venkatakrishna R. Jala, et al. Semin Immunol. ;33:58-64. PMC5647256, Fig. 2
Pathway figure: Crystalline Silica (CS) promotes lung tumor progression through LTB4-BLT1 pathway
